Menaquinone biosynthesis in Campylobacter jejuni (strain RM1221)

Class: Quinol/quinone metabolism

Sub-pathway: menaquinol from 1,4-dihydroxy-2-naphthoate
Step 2 of 2: Ubiquinone/menaquinone biosynthesis C-methyltransferase UbiE, gene ubiE (CJE0369), UniProt Q5HWE7, EC 2.1.1.163, 2.1.1.201
  a 2-demethylmenaquinol + S-adenosyl-L-methionine = a menaquinol + S-adenosyl-L-homocysteine + H(+) [RHEA:42640]
  a 2-methoxy-6-(all-trans-polyprenyl)benzene-1,4-diol + S-adenosyl-L-methionine = a 5-methoxy-2-methyl-3-(all-trans-polyprenyl)benzene-1,4-diol + S-adenosyl-L-homocysteine + H(+) [RHEA:28286]
  Function: Methyltransferase required for the conversion of demethylmenaquinol (DMKH2) to menaquinol (MKH2) and the conversion of 2-polyprenyl-6-methoxy-1,4-benzoquinol (DDMQH2) to 2-polyprenyl-3-methyl-6-methoxy-1,4-benzoquinol (DMQH2).
  Evidence for the pathway: by sequence model
